microRNA: hsa-miR-7706
Species: Homo sapiens
Database: miRTarBase
Content: experimentally tested microRNA to target interactions; genes are those of the organism named

Weak evidence from HITS-CLIP, PMID 23313552 (1):
MICOS10

Weak evidence from HITS-CLIP, PMID 23824327 (2):
- STRIP2 (striatin interacting protein 2)
- ZNF124 (zinc finger protein 124)

Weak evidence from PAR-CLIP, PMID 21572407 (1):
- SYNM (synemin)

Weak evidence from PAR-CLIP, PMID 22012620 (1):
CSNK2A1

Weak evidence from PAR-CLIP, PMID 23446348 (1):
MRO

Weak evidence from PAR-CLIP, PMID 23592263 (3):
- CCND1 (cyclin D1)
- DUSP9 (dual specificity phosphatase 9)
- ISL2 (ISL LIM homeobox 2)

Weak evidence from PAR-CLIP, PMID 24398324 (1):
VAV3

Weak evidence from PAR-CLIP, PMID 26701625 (3):
- ELL (elongation factor for RNA polymerase II)
- TGFBR3L (transforming growth factor beta receptor 3 like)
- CLDN4 (claudin 4)

Weak evidence from PAR-CLIP, PMID 27292025 (1):
- TRIP13 (thyroid hormone receptor interactor 13)
